MNXR169035: reaction in the MetaNetX namespace

Reaction: reduced [NADPH--hemoprotein reductase] + estrone + O2 = oxidized [NADPH--hemoprotein reductase] + 15alpha-hydroxyestrone + H2O
Not balanced or not checked.
Compounds:
- reduced [NADPH--hemoprotein reductase] (MNXM1090405; rheaG:11964)
- estrone (MNXM734122; chebi:17263), C18H22O2, charge 0, SMILES C[C@]12CC[C@@H]3C4=C(C=C(O)C=C4)CC[C@H]3[C@@H]1CCC2=O
- O2 (MNXM735438; chebi:15379), O2, charge 0, SMILES O=O
- oxidized [NADPH--hemoprotein reductase] (MNXM1090406; rheaG:11965)
- 15alpha-hydroxyestrone (MNXM150217; chebi:87618), C18H22O3, charge 0, SMILES C[C@]12CC[C@@H]3C4=C(C=C(O)C=C4)CC[C@H]3[C@@H]1[C@@H](O)CC2=O
- H2O (WATER; mnx:WATER), H2O, charge 0, SMILES [H]O[H]

The same reaction in each source database:
- Rhea 47312: estrone + reduced [NADPH--hemoprotein reductase] + O2 = 15alpha-hydroxyestrone + oxidized [NADPH--hemoprotein reductase] + H2O + H(+)
